MNXR206607: reaction in the MetaNetX namespace

Reaction: adenosine 3',5'-bisphosphate + Oxidized thioredoxin + sulfite = 3'-phosphoadenylyl sulfate + Reduced thioredoxin
Not balanced or not checked.

The same reaction in each source database:
- VMH RE3009C: Phosphoadenosine phosphosulfate + Reduced thioredoxin => 2 h + adenosine 3,5-bismonophosphate(4-) + Sulfite + Oxidized thioredoxin
